KYAT3 (Homo sapiens): relations recorded in HumanCyc
These relations were computed from reaction records, so a cited paper may support only one of the underlying steps.

KYAT3 catalyses a step that follows the step catalysed by ABAT; ANPEP; D2HGDH [PMID 15070399]; GOT1 [PMID 7460273, 27827456]; GOT1L1; GPT [PMID 1931970]; GPT2 [PMID 11863375]; IDH1 [PMID 15173171]; IDH2 [PMID 11969]; L2HGDH; PSAT1 [PMID 12633500].
KYAT3 catalyses a step that precedes the step catalysed by ABAT; AGXT [PMID 6783036]; AGXT2; CPS1 [PMID 6249820, 7248316]; EARS2; EPRS1; FPGS [PMID 8662720]; GAD1 [PMID 10673368]; GAD2 [PMID 10673368]; GCLC [PMID 9675072, 16608839]; GCLM [PMID 9675072, 16608839]; GLUL [PMID 8551033, 9359847, 19895308]; GMPR; GMPR2; GNPDA1; GNPDA2; GOT1 [PMID 7460273, 27827456]; GOT1L1; GPT [PMID 1931970]; GPT2 [PMID 11863375]; LDHA [PMID 11276087]; LDHAL6A; LDHAL6B; LDHB [PMID 11276087]; LDHC [PMID 11276087].
KYAT3 catalyses a step that precedes the step catalysed by NAGS [PMID 7126172]; PSAT1 [PMID 12633500]; RIMKLA; SLC17A6; SLC17A7; SLC17A8; SLC3A2 [PMID 7358676]; SLC7A11 [PMID 7358676]; TYW1; VDAC1 [PMID 23233904]; VDAC2; VDAC3.
KYAT3 controls consumption of S-substituted L-cysteine.
KYAT3 controls production of ammonium; pyruvate; thiol.